N(alpha)-(4-amino-4-deoxypteroyl)-N(delta)-hemiphthaloyl-L-ornithine
Homo sapiens, Comparative Toxicogenomics Database, MeSH C085590

Interactions in context:
- SLC19A1 exon mutant form results in decreased susceptibility to N(alpha)-(4-amino-4-deoxypteroyl)-N(delta)-hemiphthaloyl-L-ornithine analog (PMID 16505119)
